One subsystem of iEC1372_W3110, a genome-scale metabolic model of Escherichia coli str. K-12 substr. W3110: 1 reaction and 1 gene.
The model file names no subsystems; reactions are grouped by the subsystem or pathway that their identifiers have in BiGG, VMH, KEGG or MetaCyc, so a group may be only a fragment of its pathway.

1. Selenophosphate synthase, EC 2.7.9.3
   ATP + H2O + Selenide => AMP + Phosphate + Selenophosphate  (cytosol)
   Genes: Y7U_RS09240

Subsystem: Selenoamino acid metabolism